Biosynthetic pathway of PUFAs in Mortierella alpina 1S-4
Arachidonic acid production by the oleaginous fungus Mortierella alpina 1S-4: A review. Hiroshi Kikukawa, et al. J Adv Res. 2018 May;11:15-22. PMC6052653, F1

Biosynthetic pathway of PUFAs in Mortierella alpina 1S-4. ARA is biosynthesized through desaturation by Δ9, Δ12, Δ6, and Δ5 desaturases and elongation by MALCE1 and GLELO. The n-3, n-6, and n-9 PUFAs derived from 18:1n-9 (a), the n-1, n-4, and n-7 PUFAs derived from 16:1n-7 (b), and the non-methylene-interrupted PUFAs detected in Δ6 desaturase-defective mutants (c). ΔX, ΔX desaturase; ω3, ω3 desaturase; EL, fatty acid elongase; ARA, arachidonic acid; DGLA, dihomo-γ-linolenic acid; EPA, eicosapentaenoic acid; ETA, ω3 eicosatetraenoic acid; MA, Mead acid.
